MNXR190460: 3-oxoadipate CoA-transferase

Reaction: succinyl-CoA + 3-oxoadipate = 3-oxoadipyl-CoA + succinate
Mass and charge balanced.
Compounds:
- succinyl-CoA (MNXM1104774; chebi:57292), C25H35N7O19P3S, charge -5, SMILES CC(C)(COP(=O)([O-])OP(=O)([O-])OC[C@H]1O[C@@H](N2C=NC3=C2N=CN=C3N)[C@H](O)[C@@H]1OP(=O)([O-])[O-])[C@@H](O)C(=O)NCCC(=O)NCCSC(=O)CCC(=O)[O-]
- 3-oxoadipate (MNXM716; chebi:15775), C6H6O5, charge -2, SMILES O=C([O-])CCC(=O)CC(=O)[O-]
- 3-oxoadipyl-CoA (MNXM1105939; chebi:57348), C27H37N7O20P3S, charge -5, SMILES CC(C)(COP(=O)([O-])OP(=O)([O-])OC[C@H]1O[C@@H](N2C=NC3=C2N=CN=C3N)[C@H](O)[C@@H]1OP(=O)([O-])[O-])[C@@H](O)C(=O)NCCC(=O)NCCSC(=O)CC(=O)CCC(=O)[O-]
- succinate (MNXM25; chebi:30031), C4H4O4, charge -2, SMILES O=C([O-])CCC(=O)[O-]
EC numbers: 2.8.3.6 (3-oxoadipate CoA-transferase)

The same reaction in each source database:
- BiGG 3OADPCOAT (3-oxoadipate CoA-transferase): 3-Oxoadipyl-CoA + Succinate = Succinyl-CoA + 3-Oxoadipate
- KEGG R02990 (succinyl-CoA:3-oxoadipate CoA-transferase): Succinyl-CoA + 3-Oxoadipate <=> Succinate + 3-Oxoadipyl-CoA
- MetaCyc 3-OXOADIPATE-COA-TRANSFERASE-RXN: succinyl-CoA + 3-oxoadipate <=> succinate + 3-oxoadipoyl-CoA
- Rhea 12048: 3-oxoadipate + succinyl-CoA = 3-oxoadipyl-CoA + succinate
- SABIO-RK 2842: Succinyl-CoA + 3-Oxoadipate = Succinate + 3-Oxoadipyl-CoA
- ModelSEED rxn02143 (Succinyl-CoA:3-oxoadipate CoA-transferase; 3-oxoadipate CoA-transferase; 3-oxoadipate coa-transferase; 3-oxoadipate coenzyme A-transferase; 3-oxoadipate succinyl-CoA transferase; R02990; succinyl-CoA:3-oxoadipate CoA-transferase): Succinyl-CoA + 3-Oxoadipate = Succinate + 3-Oxoadipyl-CoA
